MIBiG BGC0000840: xanthomonadin I

Organism: Xanthomonas oryzae pv. oryzae (NCBI taxon 64187)
Biosynthetic class: other
Locus: AY010120.2
Annotation: completeness unknown, quality questionable.

Compounds
xanthomonadin I: C28H30Br2O3, 572.0562 Da; SMILES COC1=C(Br)C=CC(=C1)C(\Br)=C\C=C\C=C\C=C\C=C\C=C\C=C\C=C\C(=O)OCC(C)C; bioactivity: pigment; database ids npatlas:NPA012218

Genes, in cluster order
AAG38834.1 (593 aa, + strand): putative outer membrane protein
AAG38835.1 (1184 aa, + strand): putative periplasmic protein
AAG38836.2 (145 aa, - strand): hypothetical protein
AAG38837.1 (807 aa, - strand): putative inner membrane protein
AAG38838.1 (215 aa, - strand): hypothetical protein
AAG38839.1 (324 aa, - strand): putative acyl transferase
AAG38840.1 (95 aa, - strand): putative dehydratase. domain order PKS_DH
AAG38841.1 (249 aa, - strand): putative acetyl transferase. predicted role: biosynthetic, additional
AAG38842.2 (224 aa, - strand): hypothetical protein
AAG38843.1 (132 aa, - strand): putative acyl carrier protein. predicted role: biosynthetic, additional; domain order PP-binding
AAG38844.2 (414 aa, + strand): putative halogenase. predicted role: biosynthetic, additional; domains Pyr_redox_2, DAO, Trp_halogenase
AAK82926.1 (789 aa, + strand): putative dipeptidyl peptidase. predicted role: biosynthetic, additional; domains Peptidase_S9
AAK82927.1 (231 aa, + strand): hypothetical protein
AAK82928.1 (145 aa, + strand): hypothetical protein

References: PMID 12057948